Reaction: a short-chain (2E)-2-methyl-2-enoyl-CoA + H2O = a short-chain (3S)-3-hydroxy-2-methylacyl-CoA
Not balanced or not checked.
Compounds:
- a short-chain (2E)-2-methyl-2-enoyl-CoA (MNXM1134788; metacycM:Short-Chain-2-Methyl-2E-enoyl-CoA), C26H37N7O17P3S*, charge -4, SMILES [*]C/C=C(\C)C(=O)SCCNC(=O)CCNC(=O)[C@H](O)C(C)(C)COP(=O)([O-])OP(=O)([O-])OC[C@H]1O[C@@H](N2C=NC3=C2N=CN=C3N)[C@H](O)[C@@H]1OP(=O)([O-])[O-]
- H2O (WATER; mnx:WATER), H2O, charge 0, SMILES [H]O[H]
- a short-chain (3S)-3-hydroxy-2-methylacyl-CoA (MNXM1134791; metacycM:Short-Chain-3S-Hydroxy-2-Methyl-CoAs), C26H39N7O18P3S*, charge -4, SMILES [*]C[C@H](O)C(C)C(=O)SCCNC(=O)CCNC(=O)[C@H](O)C(C)(C)COP(=O)([O-])OP(=O)([O-])OC[C@H]1O[C@@H](N2C=NC3=C2N=CN=C3N)[C@H](O)[C@@H]1OP(=O)([O-])[O-]

The same reaction in each source database:
- MetaCyc: a short-chain (3S)-3-hydroxy-2-methylacyl-CoA <=> a short-chain (2E)-2-methyl-2-enoyl-CoA + H2O

Names: enoyl-CoA hydratase
EC numbers: 4.2.1.17 (enoyl-CoA hydratase)
Source identifiers: MetaCyc RXN-21779
MetaNetX MNXR193407
